Riboflavin biosynthesis in Leuconostoc citreum (strain KM20)

Class: Cofactor biosynthesis

Sub-pathway: riboflavin from 2-hydroxy-3-oxobutyl phosphate and 5-amino-6-(D-ribitylamino)uracil
Step 1 of 2: 6,7-dimethyl-8-ribityllumazine synthase, gene ribH (LCK_00765), UniProt B1MYJ5, EC 2.5.1.78
  (2S)-2-hydroxy-3-oxobutyl phosphate + 5-amino-6-(D-ribitylamino)uracil = 6,7-dimethyl-8-(1-D-ribityl)lumazine + phosphate + 2 H2O + H(+) [RHEA:26152]
  Function: Catalyzes the formation of 6,7-dimethyl-8-ribityllumazine by condensation of 5-amino-6-(D-ribitylamino)uracil with 3,4-dihydroxy-2-butanone 4-phosphate. This is the penultimate step in the biosynthesis of riboflavin.
  Evidence for the pathway: by sequence model
